Glycogen biosynthesis in Roseobacter denitrificans (strain ATCC 33942 / OCh 114) (Erythrobacter sp. (strain OCh 114)) (Roseobacter denitrificans)

Class: Glycan biosynthesis

Member: Glycogen synthase, gene glgA (RD1_2873), UniProt Q165E4, EC 2.4.1.21
  [(1->4)-alpha-D-glucosyl](n) + ADP-alpha-D-glucose = [(1->4)-alpha-D-glucosyl](n+1) + ADP + H(+) [RHEA:18189]
  Evidence for the pathway: by sequence model
Member: 1,4-alpha-glucan branching enzyme GlgB, gene glgB (RD1_2875), UniProt Q165E2, EC 2.4.1.18
  Transfers a segment of a (1->4)-alpha-D-glucan chain to a primary hydroxy group in a similar glucan chain.
  Function: Catalyzes the formation of the alpha-1,6-glucosidic linkages in glycogen by scission of a 1,4-alpha-linked oligosaccharide from growing alpha-1,4-glucan chains and the subsequent attachment of the oligosaccharide to the alpha-1,6 position.
  Evidence for the pathway: by sequence model
Member: Glucose-1-phosphate adenylyltransferase, gene glgC (RD1_2874), UniProt Q165E3, EC 2.7.7.27
  alpha-D-glucose 1-phosphate + ATP + H(+) = ADP-alpha-D-glucose + diphosphate [RHEA:12120]
  Function: Involved in the biosynthesis of ADP-glucose, a building block required for the elongation reactions to produce glycogen. Catalyzes the reaction between ATP and alpha-D-glucose 1-phosphate (G1P) to produce pyrophosphate and ADP-Glc.
  Evidence for the pathway: by sequence model
